IMP biosynthesis via de novo pathway in Salmonella typhimurium (strain LT2 / SGSC1412 / ATCC 700720)

Class: Purine metabolism

Sub-pathway: 5-amino-1-(5-phospho-D-ribosyl)imidazole-4-carboxamide from 5-amino-1-(5-phospho-D-ribosyl)imidazole-4-carboxylate
Step 1 of 2: Phosphoribosylaminoimidazole-succinocarboxamide synthase, gene purC (STM2487), UniProt P65889, EC 6.3.2.6
  5-amino-1-(5-phospho-D-ribosyl)imidazole-4-carboxylate + L-aspartate + ATP = (2S)-2-[5-amino-1-(5-phospho-beta-D-ribosyl)imidazole-4-carboxamido]succinate + ADP + phosphate + 2 H(+) [RHEA:22628]
  Evidence for the pathway: by sequence model

Sub-pathway: 5-formamido-1-(5-phospho-D-ribosyl)imidazole-4-carboxamide from 5-amino-1-(5-phospho-D-ribosyl)imidazole-4-carboxamide (10-formyl THF route)
Step 1 of 1: Bifunctional purine biosynthesis protein PurH, gene purH (STM4176), UniProt P26978, EC 2.1.2.3, 3.5.4.10
  (6R)-10-formyltetrahydrofolate + 5-amino-1-(5-phospho-beta-D-ribosyl)imidazole-4-carboxamide = 5-formamido-1-(5-phospho-D-ribosyl)imidazole-4-carboxamide + (6S)-5,6,7,8-tetrahydrofolate [RHEA:22192]
  IMP + H2O = 5-formamido-1-(5-phospho-D-ribosyl)imidazole-4-carboxamide [RHEA:18445]
  Evidence for the pathway: by sequence model

Sub-pathway: IMP from 5-formamido-1-(5-phospho-D-ribosyl)imidazole-4-carboxamide
Step 1 of 1: Bifunctional purine biosynthesis protein PurH, gene purH (STM4176), UniProt P26978, EC 2.1.2.3, 3.5.4.10
  (6R)-10-formyltetrahydrofolate + 5-amino-1-(5-phospho-beta-D-ribosyl)imidazole-4-carboxamide = 5-formamido-1-(5-phospho-D-ribosyl)imidazole-4-carboxamide + (6S)-5,6,7,8-tetrahydrofolate [RHEA:22192]
  IMP + H2O = 5-formamido-1-(5-phospho-D-ribosyl)imidazole-4-carboxamide [RHEA:18445]
  Evidence for the pathway: by sequence model

Sub-pathway: N(1)-(5-phospho-D-ribosyl)glycinamide from 5-phospho-alpha-D-ribose 1-diphosphate
Step 2 of 2: Phosphoribosylamine--glycine ligase, gene purD (STM4175), UniProt P26977, EC 6.3.4.13
  5-phospho-beta-D-ribosylamine + glycine + ATP = N(1)-(5-phospho-beta-D-ribosyl)glycinamide + ADP + phosphate + H(+) [RHEA:17453]
  Cofactors: Mg(2+), Mn(2+)
  Evidence for the pathway: by sequence model

Sub-pathway: N(2)-formyl-N(1)-(5-phospho-D-ribosyl)glycinamide from N(1)-(5-phospho-D-ribosyl)glycinamide (formate route)
Step 1 of 1: Formate-dependent phosphoribosylglycinamide formyltransferase, gene purT (STM1883), UniProt Q8ZNW5, EC 6.3.1.21
  N(1)-(5-phospho-beta-D-ribosyl)glycinamide + formate + ATP => N(2)-formyl-N(1)-(5-phospho-beta-D-ribosyl)glycinamide + ADP + phosphate + H(+) [RHEA:24829]
  Evidence for the pathway: by sequence model

Sub-pathway: 5-amino-1-(5-phospho-D-ribosyl)imidazole from N(2)-formyl-N(1)-(5-phospho-D-ribosyl)glycinamide
Step 1 of 2: Phosphoribosylformylglycinamidine synthase, gene purL (STM2565), UniProt P74881, EC 6.3.5.3
  N(2)-formyl-N(1)-(5-phospho-beta-D-ribosyl)glycinamide + L-glutamine + ATP + H2O = 2-formamido-N(1)-(5-O-phospho-beta-D-ribosyl)acetamidine + L-glutamate + ADP + phosphate + H(+) [RHEA:17129]
  Location: Cytoplasm
  Evidence for the pathway: by sequence model
Step 2 of 2: Phosphoribosylformylglycinamidine cyclo-ligase, gene purM (STM2499), UniProt P74883, EC 6.3.3.1
  2-formamido-N(1)-(5-O-phospho-beta-D-ribosyl)acetamidine + ATP = 5-amino-1-(5-phospho-beta-D-ribosyl)imidazole + ADP + phosphate + H(+) [RHEA:23032]
  Location: Cytoplasm
  Evidence for the pathway: by sequence model
